MNXR146916: medium-chain-fatty-acid:CoA ligase (AMP-forming)

Reaction: Medium-chain fatty acid + ATP + CoA = Medium-chain acyl-CoA + diphosphate + AMP
Not balanced or not checked.
Compounds:
- Medium-chain fatty acid (MNXM1089636; keggC:C21925), C3H5O2*, charge 0, SMILES [*]CCC(=O)O
- ATP (MNXM3; chebi:30616), C10H12N5O13P3, charge -4, SMILES NC1=NC=NC2=C1N=CN2[C@@H]1O[C@H](COP(=O)([O-])OP(=O)([O-])OP(=O)([O-])[O-])[C@@H](O)[C@H]1O
- CoA (MNXM727276; chebi:57287), C21H32N7O16P3S, charge -4, SMILES CC(C)(COP(=O)([O-])OP(=O)([O-])OC[C@H]1O[C@@H](N2C=NC3=C2N=CN=C3N)[C@H](O)[C@@H]1OP(=O)([O-])[O-])[C@@H](O)C(=O)NCCC(=O)NCCS
- Medium-chain acyl-CoA (MNXM1089637; keggC:C21926), C24H39N7O17P3S*, charge 0, SMILES [*]CCC(=O)SCCNC(=O)CCNC(=O)[C@H](O)C(C)(C)COP(=O)(O)OP(=O)(O)OC[C@H]1O[C@@H](N2C=NC3=C2N=CN=C3N)[C@H](O)[C@@H]1OP(=O)(O)O
- diphosphate (MNXM11; chebi:33019), HO7P2, charge -3, SMILES [H]OP(=O)([O-])OP(=O)([O-])[O-]
- AMP (MNXM728294; chebi:456215), C10H12N5O7P, charge -2, SMILES NC1=NC=NC2=C1N=CN2[C@@H]1O[C@H](COP(=O)([O-])[O-])[C@@H](O)[C@H]1O
EC numbers: 6.2.1.2 (medium-chain acyl-CoA ligase)

The same reaction in each source database:
- KEGG R00389 (medium-chain-fatty-acid:CoA ligase (AMP-forming)): ATP + Medium-chain fatty acid + CoA <=> AMP + Diphosphate + Medium-chain acyl-CoA
